# Docarpamine (JAN/INN)
KEGG drug D01903
Also called: Tanadopa (TN)

Properties
Formula: C21H30N2O8S
Exact mass: 470.1723
Mol weight: 470.54

Efficacy
Cardiotonic, Dopamine D1 receptor agonist, beta1-Adrenergic receptor agonist

Targets
DRD1
ADRB1

Pathways of the targets
cAMP signaling pathway (hsa04024)
Neuroactive ligand-receptor interaction (hsa04080)
Adrenergic signaling in cardiomyocytes (hsa04261)
Dopaminergic synapse (hsa04728)

Class
Cardiovascular agent
DG01703  Cardiotonic
DG01699  Catecholamine cardiotonic

Classification
Therapeutic category of drugs in Japan > 2  Agents affecting individual organs > 21  Cardiovascular agents > 211  Cardiotonics > 2119  Others
Drug groups > Cardiovascular agent > DG01703  Cardiotonic > DG01699  Catecholamine cardiotonic
Target-based classification of drugs > G Protein-coupled receptors > Rhodopsin family > Adrenaline > ADRB1
Target-based classification of drugs > G Protein-coupled receptors > Rhodopsin family > Dopamine > DRD1
Prodrugs [br08324.html]

Comment
Active form of prodrug: Dopamine
Therapeutic category: 2119
Product: D01903<JP>

Cross-references
CAS: 74639-40-0
PubChem: 7848965
ChEBI: 31513
LigandBox: D01903
NIKKAJI: J23.876G
